Signaling pathways activated by AKT
Effect of AKT1 (p. E17K) Hotspot Mutation on Malignant Tumorigenesis and Prognosis. Ying Chen, et al. Front Cell Dev Biol. 2020;8:573599. PMC7573235, F3

Schematic representation of the signaling pathways activated by AKT. Lines represent either direct or indirect activation (arrow head) or inactivation (blunt end) by AKT. Activation of cell surface growth factor receptors by ligands such as epidermal growth factor and platelet-derived growth factor leads to the automatic phosphorylation of specific tyrosine residues in some of the receptor cells through their intrinsic receptor tyrosine kinase (RTK) activity. In this pathway, PI3K phosphorylates phosphatidylinositol (3,4) diphosphate (PIP2) to phosphatidylinositol (3,4,5) triphosphate (PIP3). This is a key signaling intermediate for PI3K signaling.PIP 3 then induces AKT to form a plasma membrane target through its binding to the N-terminal PH domain of AKT, which changes the kinase from an inactive to an active state. AKT is then phosphorylated on Thr-308 and Ser-473 by PDK1 as well as ILK, respectively. Activated AKT mediates its multiple cellular functions by phosphorylating specific substrates (). PTEN is a lipid phosphatase that limits AKT activation by dephosphorylating PIP3 into PIP2.AKT induces a phosphorylation-dependent nucleus-cytoplasmic shuttle of p27, impairing its antiproliferative activity. Compared to AKT 1 (WT), the E17K mutant significantly increased v-Abl translational efficiency and promoted tumorigenesis; these events will be described in detail below.

Automatic matches of the figure's words to Homo sapiens gene names (unchecked): IGF1, PTEN, ILK, PIM1, PIM2, IRS1, TRAF6, DDX21
